TUBB2B
Organism: Homo sapiens
Identifier: Q9BVA1
Protein name: Tubulin beta-2B chain

Regulation collected from pathway and interaction resources:
1. IKBKB (Inhibitor of nuclear factor kappa-B kinase subunit beta) acts on TUBB2B [PhosphoPoint, SPIKE; PMID 14743216, 17145710]
2. MAP3K1 (Mitogen-activated protein kinase kinase kinase 1) acts on TUBB2B [PhosphoPoint, SPIKE; PMID 14743216, 17145710]
3. MAP3K14 (Mitogen-activated protein kinase kinase kinase 14) acts on TUBB2B [PhosphoPoint, SPIKE; PMID 14743216, 17145710]
4. MAP3K3 (Mitogen-activated protein kinase kinase kinase 3) acts on TUBB2B [PhosphoPoint, SPIKE; PMID 14743216, 17145710]
5. MAP3K7 (Mitogen-activated protein kinase kinase kinase 7) acts on TUBB2B [PhosphoPoint, SPIKE; PMID 14743216, 17145710]
6. RIPK2 (Receptor-interacting serine/threonine-protein kinase 2) acts on TUBB2B [PhosphoPoint, SPIKE; PMID 14743216, 17145710]
7. RIPK3 (Receptor-interacting serine/threonine-protein kinase 3) acts on TUBB2B [PhosphoPoint, SPIKE; PMID 14743216, 17145710]
8. AR (Androgen receptor) regulates transcription of TUBB2B [HTRIdb; PMID 20610535]
9. Small molecules without a cited paper, each acts on TUBB2B: 10629256, 11354606, 13342, 138911098, 148124, 249332, 36314, 5311, 5311497, 5978, 6445540, 9854073 [CancerDrugsDB]
10. Binding partners, no direction known: CACNA1A [InnateDB, Lit-BM-17; PMID 21078624]

Intercellular roles and location: intracellular